NCOA4
Organism: Homo sapiens
Identifier: Q13772
Protein name: Nuclear receptor coactivator 4

Regulation collected from pathway and interaction resources:
1. Signalling regulators without a cited paper, each activates NCOA4: AKT1, MAPK8, PRKACA, STK17A [Wang]; ATG5+ATG7 [KEGG-MEDICUS]
2. HIF1A (Hypoxia-inducible factor 1-alpha) regulates transcription of NCOA4 [HTRIdb; PMID 19828020]
3. Binding partners, no direction known: ATXN2 [HPRD, SPIKE; PMID 16713569]; FTH1 [HINT, IntAct, KEGG; PMID 26436293, 33961781, 35271311, 25327288]; GTF2B [HPRD, SPIKE; PMID 9892017, 16713569]; KAT2B [HPRD, SPIKE; PMID 9892017, 16713569]; RNF14 [HPRD, SPIKE; PMID 10085091, 16713569]; RXRA [HPRD, Lit-BM-17, MPPI, SPIKE; PMID 10347167, 16713569]

Intercellular roles and location: intracellular
NetPath pathways: Androgen receptor (AR)